Pathway: L-methionine biosynthesis via de novo pathway
Organism: Neurospora crassa (strain ATCC 24698 / 74-OR23-1A / CBS 708.71 / DSM 1257 / FGSC 987)

Class: Amino-acid biosynthesis

Sub-pathway: L-cystathionine from O-succinyl-L-homoserine
Step 1 of 1: Cystathionine gamma-synthase, gene met-7, UniProt P38675, EC 2.5.1.48
  O-succinyl-L-homoserine + L-cysteine = L,L-cystathionine + succinate + H(+) [RHEA:20397]
  Cofactors: pyridoxal 5'-phosphate

Sub-pathway: L-homocysteine from L-cystathionine
Step 1 of 1: Cystathionine beta-lyase, gene met-2, UniProt Q1K8G0, EC 4.4.1.13
  L,L-cystathionine + H2O = L-homocysteine + pyruvate + NH4(+) [RHEA:13965] PMID:14209950
  an S-substituted L-cysteine + H2O = a thiol + pyruvate + NH4(+) [RHEA:18121] PMID:14209950
  Cofactors: pyridoxal 5'-phosphate
  Location: Cytoplasm. Nucleus
